Identifying characteristic miRNAs-genes and risk pathways of multiple sclerosis based on bioinformatics analysis
Identifying characteristic miRNAs-genes and risk pathways of multiple sclerosis based on bioinformatics analysis. Deling Luo, et al. Oncotarget. 2018 Jan 12;9(4):5287-5300. PMC5797050, Figure 3

Proteins or complexes encoded by susceptibility genes are marked in white. A red background color represents target genes that relates with risk genes. A green background color represents target genes that do not relate with risk genes, and a yellow background color represents risk genes and their locations within the pathway.

Automatic matches of the figure's words to Homo sapiens gene names (unchecked): DAP, AR, MAG, AGT, OMA1
